SELE
Type: protein
Organism: Homo sapiens
Identifier: P16581
Protein name: E-selectin

Curated causal relations that act on it:
SELPLG (P-selectin glycoprotein ligand 1) up-regulates SELE by binding.
  Evidence (PMID 9024699; Homo sapiens, neutrophil): PSGL-1 was shown to mediate rolling of human neutrophils on p- and e-selectin in vitro.